PRXL2AP2 (Homo sapiens): relations recorded in Comparative Toxicogenomics Database

PRXL2AP2 is affected by aristolochic acid A [PMID 33212167].